Optal (cpd03559) in ModelSEED biochemistry

formula C3H8O, charge 0, mass 60.0; SMILES CCCO; InChIKey BDERNNFJNOPAEC-UHFFFAOYSA-N

Synonyms: 1-Hydroxypropane; 1-Propanol; 1-hydroxypropane; 1-propanol; Ethylcarbinol; N-PROPANOL; Osmosol extra; Propan-1-ol

KEGG C05979; MetaCyc PROPANOL; ChEBI 28831; BiGG ppoh

Formed in:
- NADH + H+ + Propanal <=> NAD + Optal (rxn01710, EC 1.1.1.1, 1.1.1.202)
- NADH + O2 + H+ + Propane => H2O + NAD + Optal (rxn47700)
- H2O + Butachlor <=> Optal + Alachlor (rxn47791)
Consumed in:
- trans-Cinnamoyl beta-D-glucoside + Optal <=> D-Glucose + Propyl cinnamate (rxn06843, EC 2.3.1.152)
- trans-Cinnamoyl beta-D-glucoside + Optal <=> beta-D-Glucose + Propyl cinnamate (rxn15508, EC 2.3.1.152)
- trans-Cinnamoyl beta-D-glucoside + Optal <=> Propyl cinnamate + alpha-D-Glucose (rxn15509, EC 2.3.1.152)
- NADP + Optal <=> NADPH + H+ + Propanal (rxn36075, EC 1.1.1.71)
- Benzoyl-CoA + Optal <=> CoA + propyl benzoate (rxn43119)
- Acetyl-CoA + Optal <=> CoA + propyl acetate (rxn45821)
- Optal + 2 Fe(III)-[cytochrome c] <=> 2 H+ + Propanal + 2 Fe(II)-[cytochrome c] (rxn55214)
- Butyryl-CoA + Optal <=> CoA + propyl butanoate (rxn55871)